Text mining of the figure suggests these Homo sapiens genes: JAK2, BAD, BAX, SOCS3

Caption: Leptin binding to the long form LRb results in the activation and tyrosine phosphorylation of Janus kinase 2 (JAK2), which induces subsequent phosphorylation of downstream tyrosine residues (Tyr985, Tyr1077 and Tyr1138) in the intracellular tail of LRb. Phosphorylated Tyr1138 binds and mediates the phosphorylation-dependent activation of signal transducer and activator of transcription 3 (STAT3), which activates transcription of suppressor of cytokine signaling 3 (SOCS3) and other positive effectors of leptin action. Phosphorylated Tyr985 recruits the SH2-containing tyrosine phosphatase SHP-2, which activates the signaling pathway that culminates in extracellular signal-regulated kinase (ERK) activation. During prolonged stimulation, phosphorylated Tyr985 binds SOCS3 to mediate feedback inhibition of LRb signaling. Phosphorylated Tyr1077 recruits STAT5 to induce STAT5-dependent transcription activation; however, its functional effect is less clear. Signals mediated via phosphorylated Jak2 include insulin receptor substrate protein (IRS) and the PI3K/Akt pathway. The PI3K/Akt signaling is important for the LRb-mediated anti-apoptotic and pro-proliferative effects via down-regulating pro-apoptotic (eg. Bad, Bim, Bax and p53) while up-regulating anti-apoptotic/survival factors (eg. Bcl-2, Bcl-XL and Cyclin D).*Figure adapted from Febbraio MA, J Clin Invest. 2007; 117(4): 841–849.
Paper: Leptin Signaling in Intestinal Epithelium Mediates Resistance to Enteric Infection by Entamoeba histolytica. Xiaoti Guo, et al. Mucosal Immunol. 2011 May;4(3):294-303. PMC3079783, F1
Pathway figure: Leptin Signaling in Intestinal Epithelium Mediates Resistance to Enteric Infection by Entamoeba histolytica
